Organism: Homo sapiens

Regulation collected from pathway and interaction resources:
1. PIK3R1 (Phosphatidylinositol 3-kinase regulatory subunit alpha) activates [this gene product] [BioGRID, Cui2007, HINT, HPRD, InnateDB, IntAct, Lit-BM-17, NetPath, SIGNOR, Wang; PMID 21825134, 8139559, 14729945, 20713702, 26496610, 32707033, 33961781, 35271311, 10358930, 25241761, 27107012, 32814053, 11733063, 8596638, 14665640]
2. IRS1 (Insulin receptor substrate 1) activates [this gene product] [ACSN, SIGNOR, Wang; PMID 10826997, 12175651, 12444011, 12767520, 16931767, 19030972, 21540285, 11416002, 14623899]
3. PIK3R2 (Phosphatidylinositol 3-kinase regulatory subunit beta) activates [this gene product] [Cui2007, HINT, IntAct, NetPath, Wang; PMID 22402981, 32707033, 33961781, 34831026, 35271311, 11733063, 8596638]
4. ITGB4 (Integrin beta-4) activates [this gene product] [CancerCellMap, Cui2007, NetPath, SIGNOR, Wang; PMID 11733063, 12867433, 7721947, 8143784, 9428518]
5. [this gene product] ([this gene product]) inhibits [this gene product] [NetPath, PhosphoSite, SIGNOR, iPTMnet, phosphoELM; PMID 12502714, 11733063, 8596638, 8765021, 12661022]
6. PIK3R3 (Phosphatidylinositol 3-kinase regulatory subunit gamma) activates [this gene product] [Cui2007, HINT, IntAct, Lit-BM-17, NetPath, Wang; PMID 22402981, 33961781, 25814554, 11733063, 8596638]
7. CBL (E3 ubiquitin-protein ligase CBL) activates [this gene product] [ACSN, Wang; PMID 10514377, 17635922]
8. CBLB (E3 ubiquitin-protein ligase CBL-B) activates (majority of sources) or inhibits [this gene product] [ACSN, KEGG-MEDICUS, Wang; PMID 10514377, 17635922]
9. CBLC (E3 ubiquitin-protein ligase CBL-C) activates [this gene product] [ACSN, Wang; PMID 10514377, 17635922]
10. ERBB3 (Receptor tyrosine-protein kinase erbB-3) activates [this gene product] [ACSN, SIGNOR, Wang; PMID 17496910, 16729043]
11. ERBB4 (Receptor tyrosine-protein kinase erbB-4) activates [this gene product] [ACSN, KEGG-MEDICUS, SIGNOR, Wang; PMID 17496910, 16729043]
12. HRAS (GTPase HRas) activates [this gene product] [ACSN, KEGG-MEDICUS, SIGNOR, Wang; PMID 9069260, 21779497]
13. CRKL (Crk-like protein) activates [this gene product] [SIGNOR, Wang; PMID 28723560]
14. EGF (Pro-epidermal growth factor) activates [this gene product] [ACSN, Wang; PMID 17496910]
15. EGFR (Epidermal growth factor receptor) activates [this gene product] [ACSN, KEGG-MEDICUS, Wang; PMID 17496910]
16. ERBB2 (Receptor tyrosine-protein kinase erbB-2) activates [this gene product] [ACSN, Wang; PMID 17496910]
17. FGFR1 (Fibroblast growth factor receptor 1) activates [this gene product] [ACSN, KEGG-MEDICUS, Wang; PMID 17496910]
18. FGFR2 (Fibroblast growth factor receptor 2) activates [this gene product] [ACSN, KEGG-MEDICUS, Wang; PMID 17496910]
19. FGFR3 (Fibroblast growth factor receptor 3) activates [this gene product] [ACSN, KEGG-MEDICUS; PMID 17496910]
20. FGFR4 (Fibroblast growth factor receptor 4) activates [this gene product] [ACSN, KEGG-MEDICUS; PMID 17496910]
21. FLT1 (Vascular endothelial growth factor receptor 1) activates [this gene product] [ACSN, Wang; PMID 17496910]
22. FLT3 (Receptor-type tyrosine-protein kinase FLT3) activates [this gene product] [ACSN, Wang; PMID 17496910]
23. FLT4 (Vascular endothelial growth factor receptor 3) activates [this gene product] [ACSN, Wang; PMID 17496910]
24. GAB1 (GRB2-associated-binding protein 1) activates [this gene product] [CancerCellMap, KEGG-MEDICUS, NetPath, Wang; PMID 8596638]
25. HBEGF (Proheparin-binding EGF-like growth factor) activates [this gene product] [ACSN, Wang; PMID 17496910]
26. HCK (Tyrosine-protein kinase HCK) activates [this gene product] [HPRD, PhosphoPoint, Wang; PMID 12029088]
27. IGF1R (Insulin-like growth factor 1 receptor) activates [this gene product] [ACSN, KEGG-MEDICUS, Wang; PMID 17496910]
28. KIT (Mast/stem cell growth factor receptor Kit) activates [this gene product] [ACSN, KEGG-MEDICUS, Wang; PMID 17496910]
29. KRAS (GTPase KRas) activates [this gene product] [KEGG-MEDICUS, SIGNOR, Wang; PMID 21779497]
30. MET (Hepatocyte growth factor receptor) activates [this gene product] [ACSN, Wang; PMID 17496910]
31. NRAS (GTPase NRas) activates [this gene product] [KEGG-MEDICUS, SIGNOR, Wang; PMID 21779497]
32. PDGFRA (Platelet-derived growth factor receptor alpha) activates [this gene product] [ACSN, KEGG-MEDICUS, Wang; PMID 17496910]
33. PDGFRB (Platelet-derived growth factor receptor beta) activates [this gene product] [ACSN, KEGG-MEDICUS, Wang; PMID 17496910]
34. PIK3AP1 (Phosphoinositide 3-kinase adapter protein 1) activates [this gene product] [SIGNOR, Wang; PMID 22187458]
35. PIK3CA+PIK3R1 complex activates [this gene product] [SIGNOR; PMID 14665640]
36. PRKCD (Protein kinase C delta type) acts on [this gene product] [HPRD, PhosphoPoint; PMID 11676480]
37. PRKCE (Protein kinase C epsilon type) acts on [this gene product] [HPRD, PhosphoPoint; PMID 9822674]
38. Signalling regulators without a cited paper, each activates [this gene product]: CBL+CRK+CRKL, CHRNA7, CHRNA9, DAB1, FYN, PAQR5, PAQR7, PAQR8, PGR+SRC, TRAF3, TRAF5 [KEGG-MEDICUS]; CD19, CRK, CSK, CXCL12, CXCR4, FGR, GAB2, GNB1, GNB2, GNB3, GNB4, GNB5, GNG10, GNG11, GNG12, GNG13, GNG2, GNG3, GNG4, GNG5, GNG7, GNG8, GNGT1, GNGT2, HCST, ICOS, IL1B, INSRR, IRS2, IRS4, JAK1, JAK2, JAK3, KDR, KIRREL1, LPAR1, LPAR2, LPAR3, MAP2K1, MAP2K2, MRAS, NPHS1, NRG1, NRG2, PGR, PTK2, RHOA, RRAS, RRAS2, SRC, TNFSF10, TYK2, ZAP70 [Wang]; CD28, GNAI1, GNAI2, GNAI3, LYN, SYK [KEGG-MEDICUS, Wang]; PPP1R13B, RAC1 [Cui2007, Wang]
39. AR (Androgen receptor) induces transcription of [this gene product] [ExTRI, HTRIdb; PMID 23365759, 20610535]
40. Small molecules without a cited paper, each acts on [this gene product]: 11625818, 124173720, 31703, 457193, 50905713, 53235510, 56649450, 9829523 [CancerDrugsDB]
41. Phosphorylation at Ser1070 by [this gene product] [HPRD, KEA, PhosphoSite, SIGNOR, phosphoELM; PMID 12502714]
42. Binding partners, no direction known: KRT18 [Cui2007, Wang]; PIK3CA [NetPath, Wang; PMID 11733063, 8596638, 8765021]; PIK3CD [NetPath, Wang; PMID 11733063, 8596638, 8765021]; PIK3CG [NetPath, Wang; PMID 11733063, 8596638, 8765021]; YWHAQ [HPRD, SPIKE; PMID 7479742]

Intercellular roles and location: intracellular, receptor
SIGNOR pathways: Adipogenesis; Insulin Signaling
NetPath pathways: Alpha6 Beta4 Integrin; Epidermal growth factor receptor (EGFR); Ghrelin; Interleukin-2 (IL-2); Prolactin

Target: PIK3CB
Identifier: P42338
Protein name: Phosphatidylinositol 4,5-bisphosphate 3-kinase catalytic subunit beta isoform